Tetrahydropapaveroline
Rattus norvegicus, Comparative Toxicogenomics Database, MeSH D013765

Interactions in context:
- [ALDH2 protein affects the abundance of Tetrahydropapaveroline] which affects the susceptibility to Cocaine (PMID 20729865)
- [CVT-10216 results in decreased activity of ALDH2 protein] which results in increased abundance of Tetrahydropapaveroline (PMID 20729865)
- [[CVT-10216 results in decreased activity of ALDH2 protein] which results in increased abundance of Tetrahydropapaveroline] inhibits the reaction [Cocaine results in increased abundance of and results in increased secretion of Dopamine] (PMID 20729865)

Effects on cell and tissue processes:
- Levodopa promotes the reaction [Tetrahydropapaveroline results in increased apoptotic process], in PC12 Cells (PMID 14563489)
- Tetrahydropapaveroline promotes the reaction [Levodopa results in increased apoptotic process], in PC12 Cells (PMID 14563489)
- Tetrahydropapaveroline results in increased apoptotic process, in PC12 Cells (PMID 14563489)
- Levodopa promotes the reaction [Tetrahydropapaveroline results in increased response to oxidative stress], in PC12 Cells (PMID 14563489)
- [Levodopa promotes the reaction [Tetrahydropapaveroline results in increased response to oxidative stress]] which results in decreased abundance of Adenosine Triphosphate, in PC12 Cells (PMID 14563489)
- Tetrahydropapaveroline promotes the reaction [Levodopa results in increased response to oxidative stress], in PC12 Cells (PMID 14563489)
- [Tetrahydropapaveroline promotes the reaction [Levodopa results in increased response to oxidative stress]] which results in decreased abundance of Adenosine Triphosphate, in PC12 Cells (PMID 14563489)
- Tetrahydropapaveroline results in increased response to oxidative stress, in PC12 Cells (PMID 14563489)
- [Tetrahydropapaveroline results in increased response to oxidative stress] which results in decreased abundance of Adenosine Triphosphate, in PC12 Cells (PMID 14563489)
